A KEGG ortholog group

Reactions catalysed:
cis-4-Hydroxy-D-proline + Acceptor <=> 1-Pyrroline-4-hydroxy-2-carboxylate + Reduced acceptor (R11428)

Pathways:
D-Amino acid metabolism (map00470)
Metabolic pathways (map01100)

Modules:
Hydroxyproline degradation, trans-4-hydroxy-L-proline => 2-oxoglutarate (M00948)

The ortholog described above: D-hydroxyproline dehydrogenase subunit alpha
KEGG ortholog K22549
Symbol: lhpC
EC: 1.5.99.-

Genes in model organisms:
Pseudomonas aeruginosa PAO1: PA1266

Cross-references:
COG: COG0446

References:
Watanabe S et al. Functional characterization of aconitase X as a cis-3-hydroxy-L-proline dehydratase. Sci Rep 6:38720 (2016) doi:10.1038/srep38720
